Limonoate (cpd01120) in ModelSEED biochemistry

formula C26H32O10, charge -2, mass 504.0; SMILES CC1(C)O[C@@H](CC(=O)[O-])[C@]2(CO)[C@H]3CC[C@@](C)([C@@H](O)c4ccoc4)[C@@]4(O[C@@H]4C(=O)[O-])[C@]3(C)C(=O)C[C@@H]12; InChIKey WOJQWDNWUNSRTA-MSGMIQHVSA-L

Synonyms: (1S,3'S,3aR,5aR,6R,7S,9aR,9bR)-1-(carboxylatomethyl)-7-[(R)-3-furyl(hydroxy)methyl]-9b-(hydroxymethyl)-3,3,5a,7-tetramethyl-5-oxodecahydro-3H-spiro[naphtho[1,2-c]furan-6,2'-oxirane]-3'-carboxylate; limonoate dianion

KEGG C01593; MetaCyc LIMONOATE; ChEBI 57763

Formed in:
- 2 H2O + Evodin => 2 H+ + Limonoate (rxn02588, EC 3.1.1.36)
- H2O + Evodin => H+ + Limonoate (rxn11989, EC 3.1.1.36)
- H2O + Limonoate D-ring-lactone <=> H+ + Limonoate (rxn39411)